MNXR173486: R06225

Reaction: beta-D-glucosamine = Chitosan + H2O
Not balanced or not checked.
Compounds:
- beta-D-glucosamine (MNXM1105684; chebi:28393), C6H13NO5, charge 0, SMILES N[C@@H]1[C@@H](O)[C@H](O)[C@@H](CO)O[C@H]1O
- Chitosan (MNXM732462; seedM:cpd11741)
- H2O (WATER; mnx:WATER), H2O, charge 0, SMILES [H]O[H]
EC numbers: 3.2.1.165 (exo-1,4-beta-D-glucosaminidase)

The same reaction in each source database:
- ModelSEED rxn15605 (R06225; chitosan exo-1,4-beta-D-glucosaminidase; chitosan glucosaminohydrolase): GLUM = H2O + Chitosan
- ModelSEED rxn15606 (chitosan exo-1,4-beta-D-glucosaminidase; R08715): H2O + Chitosan = beta-D-Glucosamine
